Pathway figure: Biosynthetic pathway of sialic acid
Paper: Glycosylation in lymphoma: Biology and glycotherapy. Osamu Suzuki. Pathol Int. 2019 Aug;69(8):441-449. PMC6852584, F2

Caption: Biosynthetic pathway of sialic acid. Schematic representation of the sialic acid biosynthetic pathway. UDP‐GlcNAc2‐epimerase (GNE) catalyzes the rate‐limiting step in the biosynthesis of sialic acid. The activity of UDP‐GlcNAc2‐epimerase is negatively regulated by CMP‐NeuNAc. NeuAc, N‐acetyl neuraminic acid; CMP‐NeuAc, cytidine monophosphate‐N‐acetyl neuraminic acid; ManNAc, N‐acetyl‐D‐mannosamine; UDP‐GlcNAc, uridine diphosphate‐N‐acetyl‐D‐glucosamine; GlcNAc, N‐acetyl‐D‐glucosamine; Glc, D‐glucose; Man, D‐mannose. This figure is from reference, with slight modification. GNE is a key regulator for biosynthesis of sialic acid. Cell surface sialylation is medicated by sialyltransferase, for example, ST6Gal1, in combination with GNE.
